Carbadox
Cricetulus griseus, Comparative Toxicogenomics Database, MeSH D002218

Carbadox results in increased mutagenesis of gene:
- HPRT1 (PMID 23063596)
